Curated chemical-gene interactions, Comparative Toxicogenomics Database
Organism: Homo sapiens

The compound results in increased activity of protein:
- CASP3, CASP9 (PMID 24398169)

The compound results in decreased activity of protein:
- PTGS2 (PMID 15465334)
- SOD2 (PMID 24398169)

The compound results in decreased expression of protein:
- SOD2 (PMID 24398169)

Interactions in context:
- SOD2 protein affects the susceptibility to the compound (PMID 23873331)

Effects on cell and tissue processes:
- the compound results in decreased cell population proliferation, in Jurkat Cells (PMID 24398169)
- CAT protein inhibits the reaction [the compound results in decreased cell population proliferation], in Jurkat Cells (PMID 24398169)
- Pentetic Acid inhibits the reaction [the compound results in decreased cell population proliferation], in Jurkat Cells (PMID 24398169)
- the compound results in decreased glutathione biosynthetic process, in Jurkat Cells (PMID 24398169)
- the compound results in increased hydrogen peroxide biosynthetic process, in Jurkat Cells (PMID 24398169)
- the compound affects regulation of mitochondrial membrane potential, in Jurkat Cells (PMID 24398169)

Compound: 3,3',4,4',5,5'-hexahydroxystilbene (MeSH C514772)
